Chorismate biosynthesis in Geotalea daltonii (strain DSM 22248 / JCM 15807 / FRC-32) (Geobacter daltonii)

Class: Metabolic intermediate biosynthesis

Sub-pathway: chorismate from D-erythrose 4-phosphate and phosphoenolpyruvate
Step 3 of 7: 3-dehydroquinate dehydratase, gene aroQ (Geob_3059), UniProt B9M3I1, EC 4.2.1.10
  3-dehydroquinate = 3-dehydroshikimate + H2O [RHEA:21096]
  Evidence for the pathway: by sequence model
Step 6 of 7: 3-phosphoshikimate 1-carboxyvinyltransferase, gene aroA (Geob_2361), UniProt B9LZG2, EC 2.5.1.19
  3-phosphoshikimate + phosphoenolpyruvate => 5-O-(1-carboxyvinyl)-3-phosphoshikimate + phosphate [RHEA:21256]
  Location: Cytoplasm
  Function: Catalyzes the transfer of the enolpyruvyl moiety of phosphoenolpyruvate (PEP) to the 5-hydroxyl of shikimate-3-phosphate (S3P) to produce enolpyruvyl shikimate-3-phosphate and inorganic phosphate.
  Evidence for the pathway: by sequence model
Step 7 of 7: Chorismate synthase, gene aroC (Geob_3063), UniProt B9M3I5, EC 4.2.3.5
  5-O-(1-carboxyvinyl)-3-phosphoshikimate = chorismate + phosphate [RHEA:21020]
  Cofactors: FMNH2
  Evidence for the pathway: by sequence model
